Immune pathway and the immune-checkpoints
Molecular Biomarkers for Prediction of Targeted Therapy Response in Metastatic Breast Cancer: Trick or Treat?. Angela Toss, et al. Int J Mol Sci. 2017 Jan;18(1):85. PMC5297719, F5

Immune pathway and the immune-checkpoints. TCR: T cell receptor, CTLA4: T-lymphocyte-associated antigen 4, B7.1: Cluster of differentiation 80, B7.2: Cluster of differentiation 86, MHC: Major histocompatibility complex, PD1: programmed cell death protein 1, PDL: PD1 ligand.

Automatic matches of the figure's words to Homo sapiens gene names (unchecked): HLA-C, CD86, CD80, CD274, CTLA4, TRBV20OR9-2, TRA, TRB, TRD, TRG, PDCD1, RPL17, SNCA, SPATA2
